menaquinol-8 biosynthesis (MetaCyc pathway; reactions matched in BKMS-react)

- demethylmenaquinone methyltransferase (EC 2.1.1.163) [Escherichia coli K-12 ubiE; Bacillus subtilis subsp. subtilis str. 168 menG]: S-adenosyl-L-methionine + demethylmenaquinol-8 = menaquinol-8 + H+ + S-adenosyl-L-homocysteine
   note: natural substrates
   ids: MetaCyc ADOMET-DMK-METHYLTRANSFER-RXN
Gene names in square brackets are Swiss-Prot proteins with that EC number.